DTMP biosynthesis via salvage pathway in Shewanella woodyi (strain ATCC 51908 / MS32)

Class: Pyrimidine metabolism

Sub-pathway: dTMP from thymine
Step 1 of 2: Thymidine phosphorylase, gene deoA (Swoo_3548), UniProt B1KRP7, EC 2.4.2.4
  thymidine + phosphate = 2-deoxy-alpha-D-ribose 1-phosphate + thymine [RHEA:16037]
  Evidence for the pathway: by sequence model
